Cytochrome b-c1 complex subunit Rieske, mitochondrial (gene UQCRFS1, UniProt P47985, HMDBP00990, locus 19q12); also called Complex III subunit 5, Complex III subunit IX, Cytochrome b-c1 complex subunit 11, Cytochrome b-c1 complex subunit 5, RISP, Rieske iron-sulfur protein, Ubiquinol-cytochrome c reductase 8 kDa protein, Ubiquinol-cytochrome c reductase iron-sulfur subunit

Organism: Homo sapiens
Type: enzyme
EC: 7.1.1.8
Location: Mitochondrion inner membrane
General function: Involved in oxidoreductase activity
Specific function: Component of the ubiquinol-cytochrome c reductase complex (complex III or cytochrome b-c1 complex), which is a respiratory chain that generates an electrochemical potential coupled to ATP synthesis. The transit peptide of the Rieske protein seems to form part of the bc1 complex and is considered to be the subunit 11/IX of that complex (By similarity).
Domains: Rieske (PF00355), Ubiq-Cytc-red_N (PF09165), UCR_TM (PF02921)

Reactions:
QH(2) + ferricytochrome c = Q+ferrocytochrome c + Hydrogen Ion (experimental data)

Pathways:
Alzheimer disease (map05010); Cardiac muscle contraction (map04260); Huntington disease (map05016); Oxidative phosphorylation (map00190); Parkinson disease (map05012)

Associated metabolites:
QH2; Ubiquinone-1; Ubiquinone-2; Fe2+; Hydrogen Ion

Gene Ontology:
Biological process: response to hormone stimulus; respiratory electron transport chain; response to antibiotic; response to drug; small molecule metabolic process
Cellular component: mitochondrial respiratory chain complex III; integral to membrane
Component: cell part; membrane
Function: transmembrane transporter activity; substrate-specific transmembrane transporter activity; ion transmembrane transporter activity; cation transmembrane transporter activity; inorganic cation transmembrane transporter activity; monovalent inorganic cation transmembrane transporter activity; hydrogen ion transmembrane transporter activity; ubiquinol-cytochrome-c reductase activity; oxidoreductase activity, acting on diphenols and related substances as donors; 2 iron, 2 sulfur cluster binding; iron-sulfur cluster binding; metal cluster binding; binding; transporter activity; oxidoreductase activity; catalytic activity
Molecular function: ubiquinol-cytochrome-c reductase activity; 2 iron, 2 sulfur cluster binding; metal ion binding
Process: metabolic process; oxidation reduction

References:
PMID 14702039, PMID 15489334, PMID 15057824, PMID 9150947, PMID 2158323, PMID 7721092